Pathway figure: miRNA networks generated using IPA (Ingenuity Pathway Analysis) for the altered plasma miRNAs in colorectal cancer
Paper: Plasma and Tissue Specific miRNA Expression Pattern and Functional Analysis Associated to Colorectal Cancer Patients. Roxana Cojocneanu, et al. Cancers (Basel). 2020 Apr;12(4):843. PMC7226631, F6
Text mining of the figure suggests these Homo sapiens genes: PAH, PPARA, RECK, MIR1913, MIR623, MIR1246, MIR4271

Caption: miRNA networks generated using IPA (Ingenuity Pathway Analysis) for the altered plasma miRNAs in colorectal cancer. (A) N1: Inflammatory Disease, Inflammatory Response, Organismal Injury and Abnormalities. (B) N3: Cancer, Organismal Injury and Abnormalities, Reproductive System Disease. (C) N4: Cancer, Immunological Disease, Organismal Injury and Abnormalities. (D) Venn diagram for miRNA altered networks.
